Endoplasmic reticulum;Nucleoplasm
Organism: Homo sapiens
Source: HPA subcellular, main location

Members (7):
1. CDC14A, CREB3L2, PGGT1B, SC5D, TMEM14A, TSN, ZMYM2